The classical testosterone signalling pathway
Non-classical actions of testosterone and spermatogenesis. William H. Walker. Philos Trans R Soc Lond B Biol Sci. 2010 May 27;365(1546):1557-1569. PMC2871922, F2

The classical testosterone signalling pathway. Testosterone diffuses through the plasma membrane and binds with the AR. The AR undergoes an alteration in conformation allowing it to be released from heat shock proteins in the cytoplasm. AR then is able to translocate to the nucleus where it binds to specific DNA sequences called androgen response elements (AREs). AR binding to an ARE allows the recruitment of co-activator and co-repressor proteins that alter the expression of genes to alter cellular function.

Text mining of the figure suggests these Homo sapiens genes: HSP90AB1, HSP90B1, TRAP1, AR
